The positive feedback regulation between transglutaminase 2 (TGM2) and TLR4 signaling in hepatic stellate cells (HSCs) activation and liver fibrosis
Positive Feedback Regulation between Transglutaminase 2 and Toll-Like Receptor 4 Signaling in Hepatic Stellate Cells Correlates with Liver Fibrosis Post Schistosoma japonicum Infection. Zhencheng Wen, et al. Front Immunol. 2017;8:1808. PMC5733538, F6

Model of the positive feedback regulation between transglutaminase 2 (TGM2) and TLR4 signaling in hepatic stellate cells (HSCs) activation and liver fibrosis. Schistosoma japonicum (Sj) infection-activated TLR4 pathway leads to Tgm2 induction, which in turn contributes to HSCs activation and then liver fibrosis. Moreover, upregulated TGM2 positively strengthened TLR4 signaling by enhancing TLR4 activation or possibly by triggering IRAK1 phosphorylation.

Automatic matches of the figure's words to Homo sapiens gene names (unchecked): TGM2, TLR4, CD14, MYD88, IRF3, IRAK1, IL1B, IL6, IFNA1, CCL5, CXCL10
